MNXR188091: D-Glucosamine 6-phosphate transport via phosphate antiport (periplasm)

Reaction: alpha-D-glucosamine 6-phosphate [side 1] + 2 phosphate [side 2] = alpha-D-glucosamine 6-phosphate [side 2] + 2 phosphate [side 1]
Mass and charge balanced. Transport between compartments.

The same reaction in each source database:
- BiGG GAM6Pt6_2pp (D-Glucosamine 6-phosphate transport via phosphate antiport (periplasm)): D-Glucosamine 6-phosphate [cytosol] + 2 Phosphate [periplasm] = 2 Phosphate [cytosol] + D-Glucosamine 6-phosphate [periplasm]
- ModelSEED rxn08590 (D-Glucosamine 6-phosphate transport via phosphate antiport (periplasm); D-Glucosamine 6-phosphate transport via phosphate antiport): 2 Phosphate [inside] + D-Glucosamine phosphate [outside] = 2 Phosphate [outside] + D-Glucosamine phosphate [inside]
